Uncommon Terpenoids from Salvia Species: Chemistry, Biosynthesis and Biological Activities
Uncommon Terpenoids from Salvia Species: Chemistry, Biosynthesis and Biological Activities. Salar Hafez Ghoran, et al. Molecules. 2022 Feb;27(3):1128. PMC8838292, F25

Proposed biosynthetic pathway for 101.

Text mining of the figure suggests these Mus musculus genes: Il1, oh, H20
